KLRC4 (killer cell lectin-like receptor subfamily C, member 4)
Signalling relations curated in SPIKE. Organism: Homo sapiens.

Interacts with: MICA (Y2H) [PMID 17145710]; ULBP3 (Y2H) [PMID 17145710]; RAET1G (Y2H) [PMID 17145710]